MNXR164144: beta-amyrin 16alpha-hydroxylase

Reaction: beta-amyrin + a reduced flavin + O2 = an oxidized flavin + 16alpha-hydroxy-beta-amyrin + H2O
Not balanced or not checked.
Compounds:
- beta-amyrin (MNXM1077; chebi:10352), C30H50O, charge 0, SMILES CC1(C)CC[C@]2(C)CC[C@]3(C)C(=CC[C@@H]4[C@@]5(C)CC[C@H](O)C(C)(C)[C@@H]5CC[C@]43C)[C@@H]2C1
- a reduced flavin (MNXM728238; chebi:62787), C12H11N4O2*, charge 0, SMILES [*]N1C2=CC(C)=C(C)C=C2NC2=C1NC(=O)NC2=O
- O2 (MNXM735438; chebi:15379), O2, charge 0, SMILES O=O
- an oxidized flavin (MNXM729100; chebi:60531), C12H8N4O2*, charge -1, SMILES [*]N1C2=CC(C)=C(C)C=C2N=C2C(=O)[N-]C(=O)N=C21
- 16alpha-hydroxy-beta-amyrin (MNXM746247; chebi:140655), C30H50O2, charge 0, SMILES CC1(C)CC[C@]2(C)[C@H](O)C[C@]3(C)C(=CC[C@@H]4[C@@]5(C)CC[C@H](O)C(C)(C)[C@@H]5CC[C@]43C)[C@@H]2C1
- H2O (WATER; mnx:WATER), H2O, charge 0, SMILES [H]O[H]
EC numbers: 1.14.14.171 (beta-amyrin 16alpha-hydroxylase)

The same reaction in each source database:
- MetaCyc RXN-18956: beta-amyrin + a reduced [NADPH-hemoprotein reductase] + dioxygen => 16alpha-hydroxy-beta-amyrin + an oxidized [NADPH-hemoprotein reductase] + H2O
